Minor Intron Splicing from Basic Science to Disease
Minor Intron Splicing from Basic Science to Disease. Ettaib El Marabti, et al. Int J Mol Sci. 2021 Jun;22(11):6062. PMC8199999, F6

U snRNP biogenesis pathway. In the physiological state, once the U snRNA is transcribed and capped it associates with multiple factors which form the export complex and allow U snRNA export into the cytoplasm. Subsequently, in a process mediated by SMN complex and Gemin proteins, the Sm proteins interact with the U snRNA at the Sm site. The SMN complex dissociates, followed by 3′ processing/trimming and cap hypermethylation. The final product is imported into the nucleus. Further modifications occur on the U snRNA, and snRNP (U1, U2, U4, U5 or U11/U12, U4atac)-specific proteins associate with U snRNP Sm core [].

Automatic matches of the figure's words to Homo sapiens gene names (unchecked): SMN1, PHAX, GEMIN5, GEMIN2, INS
Automatic matches of the figure's words to Mus musculus gene names (unchecked): Smn1, Phax, Gemin5, Gemin2, Tms
